NAD
Organism: Homo sapiens
Source: UniProt keyword, keyword

Members (191):
AASS, ADH1A, ADH1B, ADH1C, ADH4, ADH5, ADH6, ADH7, AHCY, AHCYL1, AHCYL2, AIFM1, AKR1C3, ALDH1A1, ALDH1A2, ALDH1A3, ALDH1B1, ALDH2, ALDH3A1, ALDH3A2, ALDH3B1, ALDH3B2, ALDH4A1, ALDH5A1, ALDH6A1, ALDH7A1, ALDH8A1, ALDH9A1, ART1, ART3, ART4, ART5, BDH1, BDH2, BLVRA, BST1, CBR4, CD38, CRYL1, CRYM, CTBP1, CTBP2, CYB5R1, CYB5R2, CYB5R3, CYB5R4, CYB5RL, DHPS, DHRS1, DHRS12
DHRS13, DHRS2, DHRS4L1, DHRS4L2, DHRS7, DHRS7B, DHRS7C, DHRS9, DHRSX, DLD, DUS1L, DUS3L, EHHADH, ENOX1, ENOX2, FASN, FDFT1, GALE, GAPDH, GAPDHS, GPD1, GPD1L, H6PD, HADH, HADHA, HIBADH, HPGD, HSD11B2, HSD17B10, HSD17B13, HSD17B14, HSD17B2, HSD17B4, HSD17B6, HSD17B7, HSD17B8, HSD3B1, HSD3B2, HSD3B7, IDH3A, IL18R1, IL18RAP, IL1R1, IL1RAP, IL1RAPL1, IL1RAPL2, IL1RL1, IL1RL2, IMPDH1, IMPDH2
ISYNA1, LDHA, LDHAL6A, LDHAL6B, LDHB, LDHC, MDH1, MDH1B, MDH2, ME2, MSMO1, MT-ND1, MT-ND2, MT-ND3, MT-ND4, MT-ND4L, MT-ND5, MT-ND6, MTHFD2, MTHFD2L, NADK, NADK2, NADSYN1, NAXD, NAXE, NDUFS1, NDUFS2, NDUFS3, NDUFS7, NDUFS8, NDUFV1, NDUFV2, NMNAT1, NMNAT2, NMNAT3, NNT, NQO1, NSDHL, NUDT12, NUDT13, NXN, OXNAD1, PARP1, PARP10, PARP11, PARP12, PARP14, PARP15, PARP16, PARP2
PARP3, PARP4, PARP6, PARP8, PARP9, PHGDH, RDH16, RDH5, RETSAT, RNLS, SARM1, SDR16C5, SDR42E1, SDR42E2, SIRT1, SIRT2, SIRT3, SIRT4, SIRT5, SIRT6, SIRT7, SORD, STEAP2, TGDS, TIPARP, TLR1, TLR10, TLR2, TLR4, TLR6, TNKS, TNKS2, TRPT1, UEVLD, UGDH, UROC1, UXS1, VDAC1, VDAC2, VDAC3, XDH